SRXN1: pathway-derived functional interactions
Reactome functional interaction network. Organism: Homo sapiens.

SRXN1 acts on [catalysis] PRDX1.